Regulon: DeoR regulon
Species: Lactobacillus plantarum WCFS1
Database: RegPrecise 3
Biological process: Deoxynucleoside utilization
Effector: Deoxyribose-5-phosphate
Regulator family: SorC
Regulator locus tag: lp_0495
Regulog: DeoR - Lactobacillaceae
Regulator type: Transcription factor
Regulation mode: repressor
Size: 4 genes in 1 operons
Method: comparative genomics reconstruction; positions are relative to the first gene's start codon

Regulated operons:
Operon deoC-lp_0498-LAF_1741-rbsK1
  Site: AAGAAAGGGGTTTCAT at -21 (score 5.4)
  deoC (lp_0497): Deoxyribose-phosphate aldolase (EC 4.1.2.4)
  lp_0498: Homolog of fucose/glucose/galactose permeases
  LAF_1741 (lp_0499): Conserved hypothetical protein
  rbsK1 (lp_0500): Ribokinase (EC 2.7.1.15)
